Glycan: C50-P-P-GlcNAc-Rha-linked galactan polymer
KEGG glycan G13123
Also called: (Galf)30-Rha-GlcNAc-P-P-C50; (Galf)6 (GlcNAc)1 (LRha)1 (PP-C50)1

## Properties
  Mass: 1322.2 (PP-C50)
  Composition: (Galf)6 (GlcNAc)1 (LRha)1 (PP-C50)1

## Pathways
  Arabinogalactan biosynthesis - Mycobacterium (map00572)
  Metabolic pathways (map01100)

## Comment
  The galactan component is a liner chain of approximately 30 Galf residues, so the number "13" represents maximum size of Galf units.
